MNXR114867: reaction in the MetaNetX namespace

Reaction: H2O2 (MNXM732620) + phenazine-1,6-dicarboxylate (MNXM74890) = O2 (MNXM735438) + 5,10-dihydrophenazine-1,6-dicarboxylate (MNXM9385)
Mass and charge balanced.

The same reaction in each source database:
- KEGG R11575: 5,10-Dihydrophenazine-1,6-dicarboxylate + Oxygen <=> Phenazine-1,6-dicarboxylic acid + Hydrogen peroxide
- MetaCyc RXN-17687: 5,10-dihydrophenazine-1,6-dicarboxylate + dioxygen => phenazine-1,6-dicarboxylate + hydrogen peroxide
- Rhea 49900: 5,10-dihydrophenazine-1,6-dicarboxylate + O2 = phenazine-1,6-dicarboxylate + H2O2
- ModelSEED rxn41421: O2 + (1R)-1,2,10,10a-tetrahydrophenazine-1-carboxylate = H2O2 + Phenazine-1,6-dicarboxylate
